PLA1-SPNS1-LPLAT7 pathway recycles unsaturated 1-lysophospholipids into phospholipids
LPLAT7 reutilizes unsaturated 1-lysophospholipids formed during lysosomal phospholipid degradation. Yang Xu, et al. J Lipid Res. 2026 Jun;67(6). PMC13277423, F7

PLA1-SPNS1-LPLAT7 pathway recycles unsaturated 1-lysophospholipids into phospholipids. Phospholipids (PL) are hydrolyzed in lysosomes by PLA1 and PLA2 activities, forming unsaturated 1-lysophospholipids and saturated 2-lysophospholipids. Lysophospholipids are either degraded or reused for PL synthesis. Reutilization of unsaturated 1-lysophospholipids requires the lysosomal transporter SPNS1 and the acyltransferase LPLAT7. Lack of LPLAT7 causes a rise in unsaturated 1-lysophospholipids, which triggers the synthesis of triglycerides (TG) for fat storage. LPLAT, lysophospholipid acyltransferase; PLA, phospholipase A

Possible Mus musculus genes, matched automatically to the figure's text: pl, Spns1, Tg
